Organism: Pseudomonas aeruginosa PAO1
Location: Outer Membrane
General function: protein secretion by the type V secretion system, lipid metabolic process, metabolic process, protein secretion by the type V secretion system
Specific function: lipase activity, lipase activity

Protein: patatin-like protein, PlpD (plpD, PA3339); also called PlpD